Candidate Homo sapiens genes, from OCR of the figure and alias matching: MAF, C2, BAX, C3, KEAP1, CAT, NQO1

Caption: Significant role of mitochondrial oxidative stress in ischemic stroke.Under ischemic conditions, the function of the mitochondrial electron transport chain is impaired, particularly in complex I and complex III. This impairment leads to electron leakage and the production of ROS. Additionally, the activity of intracellular antioxidant enzymes such as SOD, CAT, and GPx decreases, making it difficult to effectively eliminate excessive ROS. The resulting ROS causes damage to mitochondrial DNA and inhibits mitochondrial biogenesis. It also increases the permeability of the mitochondrial outer membrane, triggers the release of pro-apoptotic factors, activates the caspase pathway, and ultimately leads to cell apoptosis. Furthermore, ROS stimulates the production and release of inflammatory factors, initiating inflammatory responses that cause additional damage to surrounding tissues. To counteract these effects, activating the Nrf2 signaling pathway can enhance the expression of antioxidant enzymes, reduce oxidative stress, protect mitochondrial function, and minimize brain damage. Red solid arrows represent ROS-related promotional signaling processes; red T-shaped arrows represent ROS-related inhibitory signaling processes; red dashed arrows represent the transfer of protons (H⁺ ions) along the respiratory chain; brown arrow and dark grey arrow represent NRF2-related signaling processes. ARE: Antioxidant response elements; CAT: catalase; Cyt c: cytochrome c; FAD: flavin adenine dinucleotide; GPX: glutathione peroxidase; GSH: glutathione; GSSG: glutathione disulfide; GST: glutathione transferase; HO-1: heme oxygenase-1; IS: ischemic stroke; Keap1: kelch-like ECH-associated protein 1; Maf: musculoaponeurotic fibrosarcoma; mtDNA: mitochondrial DNA; NAD: nicotinamide adenine dinucleotide; NADH: nicotinamide adenine dinucleotide hydrogen; NQO1: nicotinamide quinone oxidoreductase 1; Nrf2: nuclear factor erythroid 2-related factor 2; ROS: reactive oxygen species; SOD: superoxide dismutase
Paper: Modulation of mitochondrial dysfunction: Mechanisms and strategies for the use of natural products to treat stroke. Na Qin, et al. Neural Regen Res. 2026 Jun;21(6). PMC13211836, F6
Pathway figure: Significant role of mitochondrial oxidative stress in ischemic stroke
